AMP biosynthesis via de novo pathway in Streptococcus agalactiae serotype V (strain ATCC BAA-611 / 2603 V/R)

Class: Purine metabolism

Sub-pathway: AMP from IMP
Step 1 of 2: Adenylosuccinate synthetase, gene purA (SAG1818), UniProt P65886, EC 6.3.4.4
  IMP + L-aspartate + GTP = N(6)-(1,2-dicarboxyethyl)-AMP + GDP + phosphate + 2 H(+) [RHEA:15753]
  Cofactors: Mg(2+)
  Location: Cytoplasm
  Evidence for the pathway: by sequence model
